Organism: Brassica napus (Rape)

Sub-pathway: 5-aminolevulinate from L-glutamyl-tRNA(Glu)
Step 2 of 2: Glutamate-1-semialdehyde 2,1-aminomutase, chloroplastic, gene GSA, UniProt Q85WB7, EC 5.4.3.8
  (S)-4-amino-5-oxopentanoate = 5-aminolevulinate [RHEA:14265]
  Cofactors: pyridoxal 5'-phosphate
  Location: Plastid, chloroplast

Pathway: protoporphyrin-IX biosynthesis (porphyrin-containing compound metabolism) in Brassica napus (Rape).
